A compound

Properties:
* Formula: C16H20N5O9P
* Exact mass: 457.0999
* Mol weight: 457.33

Reactions:
* L-Glutamate + FMN + Oxygen + H2O + 3 Acceptor <=> 2-Oxoglutarate + this compound + CO2 + 3 Reduced acceptor (R11960, EC 2.6.1.114)
* L-Glutamate + 8-Carboxy-8-demethylriboflavin 5'-phosphate + H2O + 2 Acceptor <=> 2-Oxoglutarate + this compound + CO2 + 2 Reduced acceptor (R11963, EC 2.6.1.114)
* this compound + H2O <=> 8-Amino-8-demethylriboflavin + Orthophosphate (R12114, EC 3.1.3.-)

Pathways:
* Biosynthesis of various antibiotics (map00998)
* Metabolic pathways (map01100)
* Biosynthesis of secondary metabolites (map01110)

Modules:
* Roseoflavin biosynthesis, FMN => roseoflavin (M00890)

The compound described above: 8-Amino-8-demethylriboflavin 5'-phosphate
KEGG compound C21805
Also called: 8-Demethyl-8-aminoriboflavin 5'-phosphate
